Equation: (2E)-geraniol + NAD(+) = (2E)-geranial + NADH + H(+)
Left side:
- (2E)-geraniol [geraniol]: CHEBI:17447; formula C10H18O, charge 0; SMILES CC(C)=CCC/C(C)=C/CO
- NAD(+) [NAD(1−)]: CHEBI:57540; formula C21H26N7O14P2, charge -1; SMILES NC(=O)c1ccc[n+]([C@@H]2O[C@H](COP(=O)([O-])OP(=O)([O-])OC[C@H]3O[C@@H](n4cnc5c(N)ncnc54)[C@H](O)[C@@H]3O)[C@@H](O)[C@H]2O)c1
Right side:
- (2E)-geranial [geranial]: CHEBI:16980; formula C10H16O, charge 0; SMILES CC(C)=CCC/C(C)=C/C=O
- NADH [NADH(2−)]: CHEBI:57945; formula C21H27N7O14P2, charge -2; SMILES NC(=O)C1=CN([C@@H]2O[C@H](COP(=O)([O-])OP(=O)([O-])OC[C@H]3O[C@@H](n4cnc5c(N)ncnc54)[C@H](O)[C@@H]3O)[C@@H](O)[C@H]2O)C=CC1
- H(+) [hydron]: CHEBI:15378; formula H, charge 1; SMILES [H+]
Reaction SMILES (left to right): CC(C)=CCC/C(C)=C/CO.NC(=O)C1=CC=C[N+]([C@@H]2O[C@H](COP(=O)([O-])OP(=O)([O-])OC[C@H]3O[C@@H](N4C=NC5=C4N=CN=C5N)[C@H](O)[C@@H]3O)[C@@H](O)[C@H]2O)=C1>>CC(C)=CCC/C(C)=C/C=O.NC(=O)C1=CN([C@@H]2O[C@H](COP(=O)([O-])OP(=O)([O-])OC[C@H]3O[C@@H](N4C=NC5=C4N=CN=C5N)[C@H](O)[C@@H]3O)[C@@H](O)[C@H]2O)C=CC1.[H+]
Status: approved, chemically balanced.
Specific form of: a primary alcohol + NAD(+) = an aldehyde + NADH + H(+) (RHEA:10736)

Enzymes curated in Swiss-Prot (3 proteins, 3 organisms):
- Carpoglyphus lactis (Dried fruit mite) (Acarus lactis): gedh (B2NI93; experimental; PMID:18422649)
- Castellaniella defragrans (strain DSM 12143 / CCUG 39792 / 65Phen) (Alcaligenes defragrans): geoA (H1ZV38; physiological direction left-to-right; experimental; PMID:22286981)
- Tanacetum cinerariifolium (Dalmatian daisy) (Chrysanthemum cinerariifolium): ADH2 (A0A2I7G3B3; physiological direction left-to-right; experimental; PMID:29122986)

Literature: PMID:22286981, PMID:18422649, PMID:29122986

Enzyme classification: EC 1.1.1.347, geraniol dehydrogenase (NAD(+))
Gene Ontology function: GO:0004022 alcohol dehydrogenase (NAD+) activity
Cross-references: KEGG R10308; MetaCyc RXN-11968
Rhea entry RHEA:34347.
